Proposed model illustrating how M
Mycobacterium tuberculosis MmsA (Rv0753c) Interacts with STING and Blunts the Type I Interferon Response. Yifan Sun, et al. mBio. 2020 Nov-Dec;11(6):e03254-19. PMC7733952, F8

Proposed model illustrating how M. tuberculosis MmsA inhibits type I IFN responses. In M. tuberculosis-infected macrophages, M. tuberculosis releases the genomic DNA, cyclic dinucleotide, and many secreted proteins, including MmsA, into the cytosol. Mycobacterial genomic DNA, cyclic dinucleotide c-di-AMP, or host mitochondrial DNA may trigger the DNA sensor cGAS to activate the STING-TBK1-IRF3 pathway to induce IFN-β production. In this process, M. tuberculosis MmsA may act as a bridge linking p62 and STING to facilitate the p62-mediated selective autophagic degradation of STING, leading to the reduction of STING protein level and the subsequent phosphorylation of TBK1 and IRF3, which eventually blunts type I IFN responses. CTD, C-terminal domain; DD, dimerization domain; NTD, N-terminal domain.
